MNXR197436: RXN-11180.c

Reaction: 6-(2-amino-2-carboxylatoethyl)-1,2,3,4-tetrahydroquinoline-2,4-dicarboxylate (MNXM10356) + O2 (MNXM735438) = 3a-(2-amino-2-carboxyethyl)-4,5-dioxo-4,5,6,7,8,9-hexahydroquinoline-7,9-dicarboxylate (MNXM1372077)
Mass and charge balanced.
Compounds:
- 6-(2-amino-2-carboxylatoethyl)-1,2,3,4-tetrahydroquinoline-2,4-dicarboxylate (MNXM10356; metacycM:CPD-12137), C14H14N2O6, charge -2, SMILES [NH3+]C(CC1=CC=C2NC(C(=O)[O-])CC(C(=O)[O-])C2=C1)C(=O)[O-]
- O2 (MNXM735438; chebi:15379), O2, charge 0, SMILES O=O
- 3a-(2-amino-2-carboxyethyl)-4,5-dioxo-4,5,6,7,8,9-hexahydroquinoline-7,9-dicarboxylate (MNXM1372077; seedM:cpd23266), C14H14N2O8, charge -2, SMILES [NH3+]C(CC1=CC2C(=C(O)C1=O)NC(C(=O)[O-])CC2C(=O)[O-])C(=O)[O-]

The same reaction in each source database:
- ModelSEED rxn21465 (RXN-11180.c): O2 + 6-(2-amino-2-carboxylatoethyl)-1,2,3,4-tetrahydroquinoline-2,4-dicarboxylate = 3a-(2-amino-2-carboxyethyl)-4,5-dioxo-4,5,6,7,8,9-hexahydroquinoline-7,9-dicarboxylate
